Protein lipoylation via endogenous pathway in Francisella tularensis subsp. holarctica (strain FTNF002-00 / FTA)

Class: Protein modification

Sub-pathway: protein N(6)-(lipoyl)lysine from octanoyl-[acyl-carrier-protein]
Step 1 of 2: Octanoyltransferase, gene lipB (FTA_1117), UniProt A7NC90, EC 2.3.1.181
  octanoyl-[ACP] + L-lysyl-[protein] = N(6)-octanoyl-L-lysyl-[protein] + holo-[ACP] + H(+) [RHEA:17665]
  Location: Cytoplasm
  Evidence for the pathway: by sequence model
Step 2 of 2: Lipoyl synthase, gene lipA (FTA_0977), UniProt A7NBV0, EC 2.8.1.8
  [[Fe-S] cluster scaffold protein carrying a second [4Fe-4S](2+) cluster] + N(6)-octanoyl-L-lysyl-[protein] + 2 oxidized [2Fe-2S]-[ferredoxin] + 2 S-adenosyl-L-methionine + 4 H(+) = [[Fe-S] cluster scaffold protein] + N(6)-[(R)-dihydrolipoyl]-L-lysyl-[protein] + 4 Fe(3+) + 2 hydrogen sulfide + 2 5'-deoxyadenosine + 2 L-methionine + 2 reduced [2Fe-2S]-[ferredoxin] [RHEA:16585]
  Cofactors: [4Fe-4S] cluster
  Location: Cytoplasm
  Function: Catalyzes the radical-mediated insertion of two sulfur atoms into the C-6 and C-8 positions of the octanoyl moiety bound to the lipoyl domains of lipoate-dependent enzymes, thereby converting the octanoylated domains into lipoylated derivatives.
  Evidence for the pathway: by sequence model
